Caption: Recapitulative scheme of the pathways analyzed in this study. A series of inhibitors () and two activators (arrows for GSH-ME and TNF-α recombinant protein) are represented in regard to the cellular enzyme that is specifically targeted. A plus sign means that the inhibitor or the activator affects the apoptotic ratios of ovine B lymphocytes from both infected and control sheep. Conversely, a minus sign means that the inhibitor or activator does not specifically alter cell death over a broad range of concentrations. A plus/minus means that the inhibitor is able to inhibit apoptosis in some samples. The apoptotic process of ovine B lymphocytes involves a caspase 8-dependent pathway (inhibited by Z-IETD-FMK) and the caspase 3 effector (Z-DEVD-FMK). The caspase 9 inhibitor (Z-LEHD-FMK) was effective in a minority of cases, and concanamycin did not interfere with apoptosis, indicating the absence of a cytotoxic response under the experimental conditions used. The following series of compounds interfering with the TNF-α/NF-κB/NOS/COX2 pathway was used: TNF-α Ab (neutralizing antibody or recombinant protein), BAY11-7082, capsaicin, NAC, SN50 (NFκB inhibitory peptide), LNMMA (inhibiting NOS), and NS398 (an inhibitor of COX2). None of these compounds selectively impedes indirect protection against apoptosis conferred by a medium conditioned by BLV-infected cells. Reduced glutathione plays a key role in this process because (i) membrane-permeable GSH-ME restricts apoptosis and (ii) APDC and ethacrynic acid (EA) known to decrease GSH levels eliminate indirect protection against apoptosis. The activities of two enzymes implicated in GSH regulation (GSH reductase and GSH peroxidase) are unaltered during this process. Two other enzymes linked to the NF-κB and GSH pathways, i.e., thioredoxin peroxidase and GST, respectively, are indicated. GST catalyzes the conjugation of the thiol group of reduced glutathione to xenobiotics (X), yielding GS-X.
Paper: Involvement of Glutathione as a Mechanism of Indirect Protection against Spontaneous Ex Vivo Apoptosis Associated with Bovine Leukemia Virus. Teresa Sanchez Alcaraz, et al. J Virol. 2004 Jun;78(12):6180-6189. PMC416522, FIG. 7
Pathway figure: Recapitulative scheme of the pathways analyzed in this study
